flavonol-3-O-glycoside xylosyltransferase
Rhea reaction RHEA:19701

Enzyme classification: EC 2.4.2.35, flavonol-3-O-glycoside xylosyltransferase
Equation: a flavonol 3-O-glycoside + UDP-alpha-D-xylose = a flavonol 3-O-[beta-D-xylosyl-(1->2)-beta-D-glycoside] + UDP + H(+)
Left side:
- a flavonol 3-O-glycoside [flavonol 3-O-glycoside]: CHEBI:14268; formula C21H15O8R5, charge 0; SMILES [1*]c1cc(-c2oc3cc([5*])cc([4*])c3c(=O)c2OC2OC(CO)C(O)C(O)C2O)cc([3*])c1[2*]
- UDP-alpha-D-xylose [UDP-α-D-xylose(2−)]: CHEBI:57632; formula C14H20N2O16P2, charge -2; SMILES O=c1ccn([C@@H]2O[C@H](COP(=O)([O-])OP(=O)([O-])O[C@H]3OC[C@@H](O)[C@H](O)[C@H]3O)[C@@H](O)[C@H]2O)c(=O)[nH]1
Right side:
- a flavonol 3-O-[beta-D-xylosyl-(1->2)-beta-D-glycoside] [flavonol 3-O-[β-D-xylosyl-(1→2)-β-D-glycoside]s]: CHEBI:16658; formula C26H23O12R5, charge 0; SMILES [1*]c1cc(-c2oc3cc([5*])cc([4*])c3c(=O)c2O[C@@H]2OC(CO)C(O)C(O)C2O[C@@H]2OC[C@@H](O)[C@H](O)[C@H]2O)cc([3*])c1[2*]
- UDP [UDP(3−)]: CHEBI:58223; formula C9H11N2O12P2, charge -3; SMILES O=c1ccn([C@@H]2O[C@H](COP(=O)([O-])OP(=O)([O-])[O-])[C@@H](O)[C@H]2O)c(=O)[nH]1
- H(+) [hydron]: CHEBI:15378; formula H, charge 1; SMILES [H+]
Reaction SMILES (left to right): [1*]C1=C([2*])C([3*])=CC(C2=C(OC3OC(CO)C(O)C(O)C3O)C(=O)C3=C(/C=C([5*])\C=C/3[4*])O2)=C1.O=C1C=CN([C@@H]2O[C@H](COP(=O)([O-])OP(=O)([O-])O[C@H]3OC[C@@H](O)[C@H](O)[C@H]3O)[C@@H](O)[C@H]2O)C(=O)N1>>[1*]C1=C([2*])C([3*])=CC(C2=C(O[C@@H]3OC(CO)C(O)C(O)C3O[C@@H]3OC[C@@H](O)[C@H](O)[C@H]3O)C(=O)C3=C(/C=C([5*])\C=C/3[4*])O2)=C1.O=C1C=CN([C@@H]2O[C@H](COP(=O)([O-])OP(=O)([O-])[O-])[C@@H](O)[C@H]2O)C(=O)N1.[H+]
Status: approved, chemically balanced.
Gene Ontology function: GO:0047285 flavonol-3-O-glycoside xylosyltransferase activity
Cross-references: MetaCyc 2.4.2.35-RXN; KEGG R03268
Comment: Published in: Kleinehollenhorst, G., Behrens, H., Pegels, G., Srunk, N. and Wiermann, R. Formation of flavonol 3-O-diglycosides and flavonol 3-O-triglycosides by enzyme extracts from anthers of Tulipa cv apeldoorn - characterization and activity of 3 different O-glycosyltransferases during anther development. Z. Natursforsch. C: Biosci. 37 (1982) 587–599.
